EC 1.17.1.4: xanthine dehydrogenase

Reaction catalysed:
- xanthine + NAD(+) + H2O = urate + NADH + H(+)
Other names: NAD-xanthine dehydrogenase; xanthine/NAD(+) oxidoreductase; xanthine-NAD oxidoreductase; xanthine oxidoreductase
Comments:
- Acts on a variety of purines and aldehydes, including hypoxanthine.
- The mammalian enzyme can also convert all-trans retinol to all-trans-retinoate, while the substrate is bound to a retinoid-binding protein.
- The enzyme from eukaryotes contains [2Fe-2S], FAD and a molybdenum center.
- The mammallian enzyme predominantly exists as the NAD-dependent dehydrogenase (EC 1.17.1.4).
- During purification the enzyme is largely converted to an O2-dependent form, EC 1.17.3.2.
- The conversion can be triggered by several mechanisms, including the oxidation of cysteine thiols to form disulfide bonds (which can be catalyzed by EC 1.8.4.7 in the presence of glutathione disulfide) or limited proteolysis, which results in irreversible conversion.
- The conversion can also occur in vivo.
- Formerly EC 1.1.1.204 and EC 1.2.1.37.
Class: Oxidoreductases (EC 1.-.-.-) > Acting on CH or CH2 groups (EC 1.17.-.-) > With NAD(+) or NADP(+) as acceptor (EC 1.17.1.-)
Rhea reactions: xanthine + NAD(+) + H2O = urate + NADH + H(+) (RHEA:16669); hypoxanthine + NAD(+) + H2O = xanthine + NADH + H(+) (RHEA:24670)
Cofactors recorded on its proteins: FAD (19), Mo-molybdopterin (19), [2Fe-2S] cluster (17)
Pathways recorded on its proteins:
- Purine metabolism; hypoxanthine degradation; urate from hypoxanthine (16)
- Purine metabolism (1)

Swiss-Prot proteins (24 in 18 organisms):
- Arabidopsis thaliana (Mouse-ear cress): XDH1 (Q8GUQ8), XDH2 (F4JLI5)
- Aspergillus nidulans (strain FGSC A4 / ATCC 38163 / CBS 112.46 / NRRL 194 / M139) (Emericella nidulans): hxA (Q12553)
- Bacillus subtilis (strain 168): pucA (O32147), pucC (O32145), pucD (O32144), pucE (O32143)
- Blastobotrys adeninivorans (Yeast) (Arxula adeninivorans): AXOR (R4ZGN4)
- Bos taurus (Bovine): XDH (P80457)
- Calliphora vicina (Blue blowfly) (Calliphora erythrocephala): XDH (P08793)
- Dictyostelium discoideum (Social amoeba): xdh (Q54FB7)
- Drosophila melanogaster (Fruit fly): ry (P10351)
- Drosophila pseudoobscura pseudoobscura (Fruit fly): ry (P22811)
- Drosophila subobscura (Fruit fly): Xdh (P91711)
- Escherichia coli (strain K12): xdhA (Q46799), xdhB (Q46800)
- Escherichia coli O157:H7: xdhA (Q8X6C7), xdhB (Q8X6C5)
- Felis catus (Cat) (Felis silvestris catus): XDH (Q9MYW6)
- Gallus gallus (Chicken): XDH (P47990)
- Homo sapiens (Human): XDH (P47989)
- Mus musculus (Mouse): Xdh (Q00519)
- Oryza sativa subsp. japonica (Rice): XDH (Q6AUV1)
- Rattus norvegicus (Rat): Xdh (P22985)
